Organism: Rattus norvegicus
Source: CORUM 5.0

Subunits:
- Kcnh6
- Kcnh7

Complex: Kcnh6-Kcnh7 complex